Data on one enzyme class from the literature (BRENDA) (part 1 of 2)

Reaction and mechanism:
- a nucleotide + a 2'-deoxyribonucleoside = a nucleoside + a 2'-deoxyribonucleoside 5'-phosphate (ping pong kinetics); Hordeum vulgare [Prasher 1982]

Substrates and products:
- no activity with L-adenosine, L-cytidine, L-ribofuranosylthymine, and 1-(beta-L-arabinofuranosyl)thymine; Pantoea agglomerans [Birichevskaya 2007]
- protein carries both transfer and hydrolytic functions; Daucus carota, Gallus gallus [Brunngraber 1967, Tesoriere 1984]
- the enzyme also exhibits phosphatase activity; Daucus carota [Brunngraber 1967]
- (2',3')-uridylic acid + uridine -> uridine + UMP (about 10% of the activity with phenyl phosphate); Daucus carota [Brunngraber 1967]
- 1-naphthyl phosphate + uridine -> ?; Hordeum vulgare [Billich 1986a]
- 2-naphthyl phosphate + uridine -> ?; Hordeum vulgare [Billich 1986a]
- 3'-AMP + 2'-deoxycytidine -> dCMP + adenosine; Hordeum vulgare [Prasher 1982]
- 3'-AMP + 2'-deoxyguanosine -> dGMP + adenosine; Hordeum vulgare [Prasher 1982]
- 3'-AMP + 2'-deoxythymidine -> dTMP + adenosine; Hordeum vulgare [Prasher 1982]
- 3'-AMP + adenosine -> AMP + adenosine; Lupinus luteus [Guranowski 1979]
- 3'-AMP + cytidine -> CMP + adenosine; Hordeum vulgare, Lupinus luteus [Prasher 1982, Guranowski 1979]
- 3'-AMP + guanosine -> GMP + adenosine; Hordeum vulgare, Lupinus luteus [Prasher 1982, Guranowski 1979]
- 3'-AMP + inosine -> IMP + adenosine; Lupinus luteus [Guranowski 1979]
- 3'-AMP + uridine -> adenosine + UMP; Hordeum vulgare [Billich 1986a]
- 3'-AMP + uridine -> adenosine + UMP (70% of the activity with phenyl phosphate); Daucus carota [Brunngraber 1967]
- 3'-AMP + uridine -> UMP + adenosine; Lupinus luteus [Guranowski 1979]
- 3'-CMP + thymidine -> cytosine + TMP (20% of the activity with 5'-dAMP or 5'-dTMP); Pantoea agglomerans [Chao 1976]
- 3'-dAMP + thymidine -> TMP + 3'-deoxyadenosine (56% of the activity with 5'-dAMP or 5'-dTMP); Pantoea agglomerans [Chao 1976]
- 3'-TMP + thymidine -> thymidine + TMP (19% of the activity with 5'-dAMP or 5'-dTMP); Pantoea agglomerans [Chao 1976]
- 3'-UMP + uridine -> ?; Hordeum vulgare [Billich 1986a]
- 4-nitrophenyl phosphate + 1-(2,3-dideoxy-2-fluoro-beta-L-erythro-pentofuranosyl) thymine -> 4-nitrophenol + 1-(2,3-dideoxy-2-fluoro-beta-L-erythro-pentofuranosyl) thymine 5-phosphate (80% maximum conversion to 5'-monophosphate); Pantoea agglomerans [Birichevskaya 2007]
- 4-nitrophenyl phosphate + 1-(beta-D-ribofuranosyl)-2(1H)pyridone -> 4-nitrophenol + 1-(beta-D-ribofuranosyl)-2(1H)pyridone 5'-phosphate; Hordeum vulgare [Billich 1986a]
- 4-nitrophenyl phosphate + 1-(beta-D-ribofuranosyl)-4(1H)pyridone -> 4-nitrophenol + 1-(beta-D-ribofuranosyl)-4(1H)pyridone 5'-phosphate; Hordeum vulgare [Billich 1986a]
- 4-nitrophenyl phosphate + 2'-bromo-2'-deoxyuridine -> 4-nitrophenol + 2'-bromo-2'-deoxyuridine 5'-phosphate; Hordeum vulgare [Billich 1986a]
- 4-nitrophenyl phosphate + 2'-deoxy-2'-methyluridine -> 4-nitrophenol + 2'-deoxy-2'-methyluridine 5'-phosphate; Hordeum vulgare [Billich 1986a]
- 4-nitrophenyl phosphate + 2'-deoxyadenosine -> 2'-deoxyadenosine 5'-phosphate + 2'-deoxyadenosine 3'-phosphate + 4-nitrophenol; Leishmania tropica [Shin 1995]
- 4-nitrophenyl phosphate + 2'-deoxyadenosine -> 2'-deoxyadenosine 5'-phosphate + 2'-deoxyadenosine 3'-phosphate + 4-nitrophenol (product: 5'- and 3'-nucleotide products in the approximate ratio of 2:1); Pantoea agglomerans [Chao 1976]
- 4-nitrophenyl phosphate + 2'-deoxyadenosine -> 4-nitrophenol + 2'-deoxyadenosine 5'-phosphate; Hordeum vulgare [Prasher 1982, Billich 1986a]
- 4-nitrophenyl phosphate + 2'-deoxycytidine -> 4-nitrophenol + 2'-deoxycytidine 5'-phosphate; Leishmania tropica [Shin 1995]
- 4-nitrophenyl phosphate + 2'-deoxyguanosine -> 4-nitrophenol + 2'-deoxyguanosine 5'-phosphate; Leishmania tropica [Shin 1995]
- 4-nitrophenyl phosphate + 2'-deoxyinosine -> 4-nitrophenol + 2'-deoxyinosine 5'-phosphate; Leishmania tropica [Shin 1995]
- 4-nitrophenyl phosphate + 2'-O-methylcytidine -> 4-nitrophenol + 2'-O-methylcytidine 5'-phosphate; Hordeum vulgare [Billich 1986a]
- 4-nitrophenyl phosphate + 2-thiouridine -> 4-nitrophenol + 2-thiouridine 5'phosphate; Hordeum vulgare [Billich 1986a]
- 4-nitrophenyl phosphate + 3'-deoxy-3'-methyluridine -> 4-nitrophenol + 3'-deoxy-3'-methyluridine 5'-phosphate; Hordeum vulgare [Billich 1986a]
- 4-nitrophenyl phosphate + 3'-deoxyadenosine -> 4-nitrophenol + 3'-deoxyadenosine 5'-phosphate; Leishmania tropica [Shin 1995]
- 4-nitrophenyl phosphate + 3'-deoxyadenosine -> 4-nitrophenol + 3'-deoxyadenosine 5'phosphate; Hordeum vulgare [Billich 1986a]
- 4-nitrophenyl phosphate + 3'-deoxyinosine -> 4-nitrophenol + 3'-deoxyinosine 5'-phosphate; Leishmania tropica [Shin 1995]
- 4-nitrophenyl phosphate + 3'-fluoroinosine -> 4-nitrophenol + 3'-fluoro-IMP; Leishmania tropica [Shin 1995]
- 4-nitrophenyl phosphate + 3'-O-methylcytidine -> 4-nitrophenol + 3'-O-methylcytidine 5'phosphate; Hordeum vulgare [Billich 1986a]
- 4-nitrophenyl phosphate + 3-(beta-D-ribofuranosyl)uric acid -> 4-nitrophenol + 3-(beta-D-ribofuranosyl)uric acid 5'-phosphate; Hordeum vulgare [Billich 1986a]
- 4-nitrophenyl phosphate + 5-bromouridine -> 4-nitrophenol + 5-bromouridine 5'phosphate; Hordeum vulgare [Billich 1986a]
- 4-nitrophenyl phosphate + 5-chlorouridine -> 4-nitrophenol + 5-chlorouridine 5'-phosphate; Hordeum vulgare [Billich 1986a]
- 4-nitrophenyl phosphate + 5-hydroxyuridine -> 4-nitrophenol + 5-hydroxyuridine 5'phosphate; Hordeum vulgare [Billich 1986a]
- 4-nitrophenyl phosphate + 5-iodouridine -> 4-nitrophenol + 5-iodouridine 5'-phosphate; Hordeum vulgare [Billich 1986a]
- 4-nitrophenyl phosphate + 6-chloro-9-(beta-D-ribofuranosyl)purine -> 4-nitrophenol + 6-chloro-9-(beta-D-ribofuranosyl)purine 5'-phosphate; Hordeum vulgare [Billich 1986a]
- 4-nitrophenyl phosphate + 7-methylguanosine -> 4-nitrophenol + 7-methylguanosine 5'-phosphate; Hordeum vulgare [Billich 1986a]
- 4-nitrophenyl phosphate + 9-(beta-D-ribofuranosyl)purine -> 4-nitrophenol + 9-(beta-D-ribofuranosyl)purine 5'-phosphate; Hordeum vulgare [Billich 1986a]
- 4-nitrophenyl phosphate + adenosine -> 4-nitrophenol + AMP; Pantoea agglomerans [Birichevskaya 2007]
- 4-nitrophenyl phosphate + adenosine -> 5'-AMP + 4-nitrophenol; Pantoea agglomerans, Hordeum vulgare, Lupinus luteus, Leishmania tropica [Chao 1976, Billich 1986a, Guranowski 1979, Shin 1995]
- 4-nitrophenyl phosphate + beta-L-2',3'-dideoxycytidine -> 4-nitrophenol + beta-L-2',3'-dideoxycytidine 5'-phosphate (38% maximum conversion to 5'-monophosphate); Pantoea agglomerans [Birichevskaya 2007]
- 4-nitrophenyl phosphate + beta-L-3'-deoxy-2',3'-didehydrothymidine -> 4-nitrophenol + beta-L-3'-deoxy-2',3'-didehydrothymidine 5'-phosphate (60% maximum conversion to 5'-monophosphate); Pantoea agglomerans [Birichevskaya 2007]
- 4-nitrophenyl phosphate + beta-L-3'-deoxy-3'-chlorothymidine -> 4-nitrophenol + beta-L-3'-deoxy-3'-chlorothymidine 5'-phosphate (90% maximum conversion to 5'-monophosphate); Pantoea agglomerans [Birichevskaya 2007]
- 4-nitrophenyl phosphate + beta-L-thymidine -> 4-nitrophenol + beta-L-thymidine 5'-phosphate (35% maximum conversion to 5'-monophosphate); Pantoea agglomerans [Birichevskaya 2007]
- 4-nitrophenyl phosphate + beta-pseudouridine -> 4-nitrophenol + beta-pseudouridine 5'-phosphate; Hordeum vulgare [Billich 1986a]
- 4-nitrophenyl phosphate + cytidine -> 4-nitrophenol + CMP; Leishmania tropica [Shin 1995]
- 4-nitrophenyl phosphate + deazauridine -> 4-nitrophenol + deazauridine 5'-phosphate; Hordeum vulgare [Billich 1986a]
- 4-nitrophenyl phosphate + formycin B -> 4-nitrophenol + ?; Hordeum vulgare [Billich 1986a]
- 4-nitrophenyl phosphate + guanosine -> 4-nitrophenol + GMP; Leishmania tropica [Shin 1995]
- 4-nitrophenyl phosphate + inosine -> 4-nitrophenol + IMP; Hordeum vulgare, Lupinus luteus, Leishmania tropica [Billich 1986a, Guranowski 1979, Shin 1995]
- 4-nitrophenyl phosphate + inosine -> 4-nitrophenol + IMP (115% of the activity with diphosphate); Morganella morganii, Morganella morganii NCIMB10466 [Asano 1999]
- 4-nitrophenyl phosphate + O2,2'-anhydro-beta-L-5-methyluridine -> 4-nitrophenol + O2,2'-anhydro-beta-L-5-methyluridine 5'-phosphate (65% maximum conversion to 5'-monophosphate); Pantoea agglomerans [Birichevskaya 2007]
- 4-nitrophenyl phosphate + thymidine -> 4-nitrophenol + TMP; Leishmania tropica [Shin 1995]
- 4-nitrophenyl phosphate + thymidine -> 4-nitrophenol + TMP (24% of the activity with 5'-dAMP or 5'-dTMP); Pantoea agglomerans [Chao 1976]
- 4-nitrophenyl phosphate + thymidine 3'-[(4-nitrophenyl)-phosphate] -> 4-nitrophenol + thymidine 3'-[(4-nitrophenyl)-phosphate] 5'-phosphate; Hordeum vulgare [Billich 1986a]
- 4-nitrophenyl phosphate + uridine -> 4-nitrophenol + 5'-UMP; Hordeum vulgare, Lupinus luteus, Leishmania tropica [Billich 1986a, Guranowski 1979, Shin 1995]
- 4-nitrophenyl phosphate + uridine -> 4-nitrophenol + 5'-UMP (115% of the activity with diphosphate); Morganella morganii, Morganella morganii NCIMB10466 [Asano 1999]
- 4-nitrophenyl phosphate + xanthosine -> 4-nitrophenol + XMP; Hordeum vulgare [Billich 1986a]
- 5'-adenylic acid + uridine -> adenosine + UMP (70% of the activity with phenyl phosphate); Daucus carota [Brunngraber 1967]
- 5'-AMP + adenosine -> AMP + adenosine; Lupinus luteus [Guranowski 1979]
- 5'-AMP + cytidine -> CMP + adenosine; Lupinus luteus [Guranowski 1979]
- 5'-AMP + guanosine -> GMP + adenosine; Lupinus luteus [Guranowski 1979]
- 5'-AMP + inosine -> IMP + adenosine; Lupinus luteus [Guranowski 1979]
- 5'-AMP + thymidine -> adenosine + TMP (72% of the activity with 5'-dAMP or 5'-dTMP); Pantoea agglomerans [Chao 1976]
- 5'-AMP + uridine -> UMP + adenosine; Lupinus luteus [Guranowski 1979]
- 5'-CMP + adenosine -> AMP + cytidine; Lupinus luteus [Guranowski 1979]
- 5'-CMP + cytidine -> CMP + cytidine; Lupinus luteus [Guranowski 1979]
- 5'-CMP + guanosine -> GMP + cytidine; Lupinus luteus [Guranowski 1979]
- 5'-CMP + inosine -> IMP + cytidine; Lupinus luteus [Guranowski 1979]
- 5'-CMP + thymidine -> cytidine + TMP (92% of the activity with 5'-dAMP or 5'-dTMP); Pantoea agglomerans [Chao 1976]
- 5'-CMP + uridine -> UMP + cytidine; Lupinus luteus [Guranowski 1979]
- 5'-dAMP + thymidine -> 5'-deoxyadenosine + TMP; Pantoea agglomerans [Chao 1976]
- 5'-dCMP + thymidine -> 2'-deoxycytidine + TMP (46% of the activity with 5'-dAMP or 5'-dTMP); Pantoea agglomerans [Chao 1976]
- 5'-dGMP + thymidine -> TMP + 2'-deoxyguanosine (65% of the activity with 5'-dAMP or 5'-dTMP); Pantoea agglomerans [Chao 1976]
- 5'-dTMP + thymidine -> 5'-deoxythymidine + TMP; Pantoea agglomerans [Chao 1976]
- 5'-GMP + adenosine -> AMP + guanosine; Lupinus luteus [Guranowski 1979]
- 5'-GMP + cytidine -> CMP + guanosine; Lupinus luteus [Guranowski 1979]
- 5'-GMP + inosine -> IMP + guanosine; Lupinus luteus [Guranowski 1979]
- 5'-GMP + thymidine -> TMP + guanosine (61% of the activity with 5'-dAMP or 5'-dTMP); Pantoea agglomerans [Chao 1976]
- 5'-GMP + uridine -> UMP + guanosine; Lupinus luteus [Guranowski 1979]
- 5'-IMP + adenosine -> AMP + inosine; Lupinus luteus [Guranowski 1979]
- 5'-IMP + cytidine -> CMP + inosine; Lupinus luteus [Guranowski 1979]
- 5'-IMP + guanosine -> GMP + inosine; Lupinus luteus [Guranowski 1979]
- 5'-IMP + inosine -> IMP + inosine; Lupinus luteus [Guranowski 1979]
- 5'-IMP + uridine -> UMP + inosine; Lupinus luteus [Guranowski 1979]
- 5'-UMP + adenosine -> AMP + uridine; Lupinus luteus [Guranowski 1979]
- 5'-UMP + cytidine -> CMP + uridine; Lupinus luteus [Guranowski 1979]
- 5'-UMP + guanosine -> GMP + uridine; Lupinus luteus [Guranowski 1979]
- 5'-UMP + inosine -> IMP + uridine; Lupinus luteus [Guranowski 1979]
- 5'-UMP + uridine -> UMP + uridine; Lupinus luteus [Guranowski 1979]
- acetylphosphate + inosine -> acetate + IMP (233% of the activity with diphosphate); Morganella morganii [Asano 1999]
- adenosine 3',5'-bisphosphate + thymidine -> adenosine 3'-phosphate + TMP (30% of the activity with 5'-dAMP or 5'-dTMP); Pantoea agglomerans [Chao 1976]
- adenosine 5'-phosphorothionate + H2O -> ?; Hordeum vulgare [Billich 1986a]
- ADP + inosine -> AMP + IMP (26% of the activity with diphosphate); Morganella morganii [Asano 1999]
- ADP + thymidine -> TMP + AMP (50% of the activity with 5'-dAMP or 5'-dTMP); Pantoea agglomerans [Chao 1976]
- AMP + inosine -> adenosine + IMP (62% of the activity with diphosphate); Morganella morganii [Asano 1999]
- AMP + thymidine -> adenosine + TMP; Tetrahymena pyriformis, Tetrahymena pyriformis ST [Yuyama 1978]
- ATP + inosine -> ADP + IMP (13% of the activity with diphosphate); Morganella morganii [Asano 1999]
- ATP + thymidine -> ADP + TMP (18% of the activity with 5'-dAMP or 5'-dTMP); Pantoea agglomerans [Chao 1976]
- beta-glycerophosphate + uridine -> glycerol + UMP (about 15% of the activity with phenyl phosphate); Daucus carota [Brunngraber 1967]
- carbamoyl phosphate + inosine -> carbamate + IMP (276% of the activity with diphosphate); Morganella morganii [Asano 1999]
- D-ribose 5-phosphate + thymidine -> D-ribose + TMP (13% of the activity with 5'-dAMP or 5'-dTMP); Pantoea agglomerans [Chao 1976]
- D-ribose 5-phosphate + uridine -> D-ribose + UMP (about 30% of the activity with phenyl phosphate); Daucus carota [Brunngraber 1967]
- diphosphate + adenosine -> phosphate + 5'-AMP (35% of the activity with inosine); Morganella morganii [Asano 1999]
- diphosphate + cytidine -> phosphate + 5'-AMP (29% of the activity with inosine); Morganella morganii [Asano 1999]
- diphosphate + guanosine -> phosphate + 5'-GMP (35% of the activity with inosine); Morganella morganii [Asano 1999]
- diphosphate + inosine -> phosphate + 5'-IMP; Morganella morganii, Morganella morganii NCIMB10466 [Asano 1999]
- diphosphate + uridine -> phosphate + 5'-AMP (47% of the activity with inosine); Morganella morganii [Asano 1999]
- diphosphate + xanthosine -> phosphate + 5'-XMP (54% of the activity with inosine); Morganella morganii [Asano 1999]
- glucose 6-phosphate + inosine -> D-glucose + IMP (95% of the activity with diphosphate); Morganella morganii [Asano 1999]
- p-nitrophenylphosphate + 1-(2,3-dideoxy-2-fluoro-beta-L-erythro-pentofuranosyl)thymine -> 4-nitrophenol + 1-(2,3-dideoxy-2-fluoro-beta-L-erythro-pentofuranosyl)thymine 5'-phosphate; Pantoea agglomerans [Birichevskaya 2007]
- p-nitrophenylphosphate + beta-L-2',3'-dideoxycytidine -> 4-nitrophenol + beta-L-2',3'-dideoxycytidine 5'-phosphate; Pantoea agglomerans [Birichevskaya 2007]
- p-nitrophenylphosphate + L-3'-deoxy-2',3'-didehydrothymidine -> 4-nitrophenol + L-3'-deoxy-2',3'-didehydrothymidine 5'-phosphate; Pantoea agglomerans [Birichevskaya 2007]
- p-nitrophenylphosphate + L-3'-deoxy-3'-chlorothymidine -> 4-nitrophenol + L-3'-deoxy-3'-chlorothymidine 5'-phosphate; Pantoea agglomerans [Birichevskaya 2007]
- p-nitrophenylphosphate + L-thymidine -> 4-nitrophenol + L-thymidine 5'-phosphate; Pantoea agglomerans [Birichevskaya 2007]
- p-nitrophenylphosphate + O2,2'-anhydro-beta-L-5-methyluridine -> 4-nitrophenol + O2,2'-anhydro-beta-L-5-methyluridine 5'-phosphate; Pantoea agglomerans [Birichevskaya 2007]
- phenyl phosphate + adenosine -> AMP + phenol; Daucus carota [Brunngraber 1967, Brunngraber 1978]
- phenyl phosphate + cytidine -> CMP + phenol; Daucus carota [Brunngraber 1967, Brunngraber 1978]
- phenyl phosphate + deoxyadenosine -> dAMP + phenol; Daucus carota [Brunngraber 1967, Brunngraber 1978]
- phenyl phosphate + deoxycytidine -> dCMP + phenol; Daucus carota [Brunngraber 1967, Brunngraber 1978]
- phenyl phosphate + deoxyguanosine -> dGMP + phenol; Daucus carota [Brunngraber 1967, Brunngraber 1978]
- phenyl phosphate + deoxyuridine -> dUMP + phenol; Daucus carota [Brunngraber 1967, Brunngraber 1978]
- phenyl phosphate + guanosine -> GMP + phenol; Daucus carota [Brunngraber 1967, Brunngraber 1978]
- phenyl phosphate + thymidine -> TMP + phenol; Daucus carota [Brunngraber 1967, Brunngraber 1978]
- phenyl phosphate + uridine -> 5'-UMP + phenol; Daucus carota [Brunngraber 1967, Brunngraber 1978]
- phenylphosphate + inosine -> IMP + phenol (164% of the activity with diphosphate); Morganella morganii, Morganella morganii NCIMB10466 [Asano 1999]
- tripolyphosphate + inosine -> ? + IMP (13% of the activity with diphosphate); Morganella morganii, Morganella morganii NCIMB10466 [Asano 1999]

Metals and ions:
- Ba2+ (2 mM, activity with AMP and deoxythymidine is enhanced about 50%, no absolute requirement); Hordeum vulgare [Prasher 1982]
- Co2+ (2 mM, activity with AMP and deoxythymidine is enhanced about 50%, no absolute requirement); Hordeum vulgare [Prasher 1982]
- Co2+ (Mg2+, Mn2+ or Co2+ required); Gallus gallus [Tesoriere 1984]
- Co2+ (can restore activity of the metal-free apoenzyme); Hordeum vulgare [Billich 1986b]
- Co2+ (enhances phosphatase activity considerably, but transferase activity to a small extent); Daucus carota [Brunngraber 1967]
- Cu2+ (can restore activity of the metal-free apoenzyme to a minor extent); Hordeum vulgare [Billich 1986b]
- Cu2+ (enhances phosphatase activity considerably, but transferase activity to a small extent); Daucus carota [Brunngraber 1967]
- Fe2+ (can restore activity of the metal-free apoenzyme to a minor extent); Hordeum vulgare [Billich 1986b]
- Mg2+ (10 mM MgCl2, 20% enhancement of transferase activity with p-nitrophenol as the donor, no absolute requirement for metal ion); Pantoea agglomerans [Chao 1976]
- Mg2+ (2 mM, activity with AMP and deoxythymidine is enhanced about 50%, no absolute requirement); Hordeum vulgare [Prasher 1982]
- Mg2+ (2 mM, with 0.5 mM AMP and deoxythymidine, 50% stimulation); Hordeum vulgare [Prasher 1982]
- Mg2+ (Mg2+, Mn2+ or Co2+ required); Gallus gallus [Tesoriere 1984]
- Mg2+ (contains one Mg2+ per dimeric enzyme molecule, the metal-free apoenzyme is inactive); Hordeum vulgare [Billich 1986b]
- Mg2+ (enhances phosphatase activity considerably, but transferase activity to a small extent); Daucus carota [Brunngraber 1967]
- Mn2+ (Mg2+, Mn2+ or Co2+ required); Gallus gallus [Tesoriere 1984]
- Ni2+ (can restore activity of the metal-free apoenzyme to a minor extent); Hordeum vulgare [Billich 1986b]
- Zn2+ (can restore activity of the metal-free apoenzyme to a minor extent); Hordeum vulgare [Billich 1986b]

Activators (+):
- acetone (25%, 2.45fold stimulation); Hordeum vulgare [Billich 1986b]
- acetonitrile (8%, 2.4fold stimulation); Hordeum vulgare [Billich 1986b]
- Dimethyl formamide (5%, 1.8fold, stimulation); Hordeum vulgare [Billich 1986b]
- dimethyl sulfoxide (20%, 1.8fold stimulation); Hordeum vulgare [Billich 1986b]
- glycerol (60%, 1.7fold stimulation); Hordeum vulgare [Billich 1986b]
- methanol (30%, 2.3fold stimulation); Hordeum vulgare [Billich 1986b]
- NaF (0.25 M, enhances activity by about 45%); Daucus carota [Brunngraber 1978]

Inhibitors (-):
- 2,4-dinitrofluorobenzene; Daucus carota [Rodgers 1972]
- Ag+; Morganella morganii [Asano 1999]
- AgCl (1 mM, 91% inhibition); Morganella morganii [Asano 1999]
- arsenate (strong competitive inhibitor); Hordeum vulgare [Billich 1986b]
- Ca2+; Daucus carota, Pantoea agglomerans [Brunngraber 1967, Brunngraber 1978, Chao 1976]
- Ca2+ (2 mM, at least 80% inhibition of transphosphorylation); Hordeum vulgare [Prasher 1982]
- cAMP (strong competitive inhibitor); Hordeum vulgare [Billich 1986b]
- Cd2+ (2 mM, at least 80% inhibition of transphosphorylation); Hordeum vulgare [Prasher 1982]
- Co2+; Pantoea agglomerans [Chao 1976]
- Cu2+; Pantoea agglomerans, Morganella morganii [Chao 1976, Asano 1999]
- Cu2+ (2 mM, at least 80% inhibition of transphosphorylation); Hordeum vulgare [Prasher 1982]
- CuSO4 (1 mM, 23% inhibition); Morganella morganii [Asano 1999]
- cysteine; Daucus carota [Brunngraber 1978]
- cysteine (2.5 mM, depresses both transferase and phosphatase activity by about 25%); Daucus carota [Brunngraber 1967]
- EDTA; Daucus carota [Brunngraber 1978]
- EDTA (0.625 mM, inhibition is reversed by 5 mM MgCl2); Daucus carota [Brunngraber 1967]
- EDTA (1 mM, 53% inhibition of transferase activity); Pantoea agglomerans [Chao 1976]
- EDTA (2 mM, 85% inhibition. 95% inhibition at 10 mM); Hordeum vulgare [Prasher 1982]
- EDTA (cAMP and arsenate can reduce the rate of inactivation); Hordeum vulgare [Billich 1986b]
- Fe2+; Daucus carota [Brunngraber 1967, Brunngraber 1978]
- Fe3+; Daucus carota [Brunngraber 1967, Brunngraber 1978]
- glutathione; Daucus carota [Brunngraber 1978]
- glutathione (2.5 mM, depresses both transferase and phosphatase activity by about 25%); Daucus carota [Brunngraber 1967]
- Hg2+ (1 mM HgCl2, 18% inhibition); Morganella morganii [Asano 1999]
- Hg2+ (2 mM, at least 80% inhibition of transphosphorylation); Hordeum vulgare [Prasher 1982]
- Iodine; Daucus carota [Brunngraber 1978, Rodgers 1972]
- iodoacetate (1 mM, 41% inhibition); Morganella morganii [Asano 1999]
- Mn2+; Daucus carota [Brunngraber 1967, Brunngraber 1978]
- NaF (0.25 M, phosphatase is inhibited by less than 10%); Daucus carota [Brunngraber 1978]
- Pb2+; Daucus carota [Brunngraber 1967, Brunngraber 1978]
- PCMB (1 mM, 17% inhibition); Morganella morganii [Asano 1999]
- phosphate (competitive inhibitor of the associated enzyme form); Gallus gallus [Tesoriere 1984]
- Urea (6 M, complete inactivation); Daucus carota [Rodgers 1972]
- uridine (inhibitor of phosphatase reaction); Daucus carota [Brunngraber 1978]
- Zn2+; Pantoea agglomerans [Chao 1976]
- Zn2+ (2 mM, 20% inhibition of transphosphorylation); Hordeum vulgare [Prasher 1982]

Ki:
- inhibitors of phosphohydrolase activity; Hordeum vulgare [Billich 1986a]

KM:
- 0.0057 mM for 2'-deoxyinosine (pH 7.5, 37°C, reaction with 4-nitrophenyl phosphate); Leishmania tropica [Shin 1995]
- 0.0059 mM for 2'-deoxyadenosine (pH 7.5, 37°C, reaction with 4-nitrophenyl phosphate); Leishmania tropica [Shin 1995]
- 0.0059 mM for Inosine (pH 7.5, 37°C, reaction with 4-nitrophenyl phosphate); Leishmania tropica [Shin 1995]
- 0.0061 mM for adenosine (pH 7.5, 37°C, reaction with 4-nitrophenyl phosphate); Leishmania tropica [Shin 1995]
- 0.0063 mM for 2'-deoxyguanosine (pH 7.5, 37°C, reaction with 4-nitrophenyl phosphate); Leishmania tropica [Shin 1995]
- 0.0064 mM for guanosine (pH 7.5, 37°C, reaction with 4-nitrophenyl phosphate); Leishmania tropica [Shin 1995]
- 0.0066 mM for 3'-fluoroinosine (pH 7.5, 37°C, reaction with 4-nitrophenyl phosphate); Leishmania tropica [Shin 1995]
- 0.0071 mM for 3'-deoxyadenosine (pH 7.5, 37°C, reaction with 4-nitrophenyl phosphate); Leishmania tropica [Shin 1995]
- 0.0084 mM for 3'-deoxyinosine (pH 7.5, 37°C, reaction with 4-nitrophenyl phosphate); Leishmania tropica [Shin 1995]
- 0.014 mM for thymidine (pH 7.5, 37°C, reaction with 4-nitrophenyl phosphate); Leishmania tropica [Shin 1995]
- 0.0153 mM for 2'-deoxycytidine (pH 7.5, 37°C, reaction with 4-nitrophenyl phosphate); Leishmania tropica [Shin 1995]
- 0.0167 mM for uridine (pH 7.5, 37°C, reaction with 4-nitrophenyl phosphate); Leishmania tropica [Shin 1995]
- 0.0169 mM for cytidine (pH 7.5, 37°C, reaction with 4-nitrophenyl phosphate); Leishmania tropica [Shin 1995]
- 0.018 mM for 5'-AMP (pH 5.5); Hordeum vulgare [Billich 1986a]
- 0.023 mM for 3'-AMP (pH 5.5); Hordeum vulgare [Billich 1986a]
- 0.087 mM for deoxyadenosine (pH 5.0, reaction with AMP); Hordeum vulgare [Prasher 1982]
- 0.09 mM for 5'-UMP (pH 5.5); Hordeum vulgare [Billich 1986a]
- 0.092 mM for 3'-UMP (pH 5.5); Hordeum vulgare [Billich 1986a]
- 0.22 mM for adenosine 5'-phosphorothionate (pH 5.5); Hordeum vulgare [Billich 1986a]
- 0.26 mM for 2-naphthyl phosphate (pH 5.5); Hordeum vulgare [Billich 1986a]
- 0.28 mM for 4-nitrophenyl phosphate (pH 5.5); Hordeum vulgare [Billich 1986a]
- 0.4 mM for 5'-AMP (pH 8.0, 30°C); Lupinus luteus [Guranowski 1979]
- 0.4 mM for Inosine (pH 8.0, 30°C); Lupinus luteus [Guranowski 1979]
- 0.412 mM for 2'-deoxyguanosine (pH 5.0, reaction with AMP); Hordeum vulgare [Prasher 1982]
- 0.44 mM for 1-naphthyl phosphate; Hordeum vulgare [Billich 1986a]
- 0.73 mM for diphosphate (pH 5.0); Morganella morganii [Asano 1999]
- 0.89 mM for 2'-deoxythymidine (pH 5.0, reaction with AMP); Hordeum vulgare [Prasher 1982]
- 122 mM for Inosine (pH 5.0); Morganella morganii [Asano 1999]
- 2.13 mM for guanosine (pH 5.0, reaction with AMP); Hordeum vulgare [Prasher 1982]
- 3.5 mM for Phenylphosphate (phosphotransferase reaction with uridine); Daucus carota [Brunngraber 1978]
- 3.5 mM for uridine (phosphotransferase reaction with phenyl phosphate); Daucus carota [Brunngraber 1978]
- 3.93 mM for uridine (pH 5.0, reaction with AMP); Hordeum vulgare [Prasher 1982]
- 4.15 mM for 2'-deoxycytidine (pH 5.0, reaction with AMP); Hordeum vulgare [Prasher 1982]
- 6.39 mM for cytidine (pH 5.0, reaction with AMP); Hordeum vulgare [Prasher 1982]

kcat:
- 0.4 s-1 for adenosine-5'-phosphorothionate (pH 5.5, phosphohydrolase activity); Hordeum vulgare [Billich 1986a]
- 12 s-1 for 3'-UMP (pH 5.5); Hordeum vulgare [Billich 1986a]
- 2.6 s-1 for 1-naphthyl phosphate (pH 5.5, phosphohydrolase activity); Hordeum vulgare [Billich 1986a]
- 30 s-1 for 2-naphthyl phosphate (pH 5.5, phosphohydrolase activity); Hordeum vulgare [Billich 1986a]
- 41 s-1 for 5'-AMP (pH 5.5, phosphohydrolase activity); Hordeum vulgare [Billich 1986a]
- 6.8 s-1 for 3'-AMP (pH 5.5, phosphohydrolase activity); Hordeum vulgare [Billich 1986a]
- 67 s-1 for 5'-UMP (pH 5.5, phosphohydrolase activity); Hordeum vulgare [Billich 1986a]
- 77 s-1 for 4-nitrophenyl phosphate (pH 5.5, phosphohydrolase activity); Hordeum vulgare [Billich 1986a]

Specific activity:
- 0.0021 µmol/min/mg; Gallus gallus [Kit 1975]
- 0.23 µmol/min/mg (substrate beta-L-thymidine, pH 4.5, 37°C); Pantoea agglomerans [Birichevskaya 2007]
- 0.4 µmol/min/mg (substrate beta-L-2',3'-dideoxycytidine, pH 4.5, 37°C); Pantoea agglomerans [Birichevskaya 2007]
- 0.55 µmol/min/mg (substrate adenosine, pH 4.5, 37°C); Pantoea agglomerans [Birichevskaya 2007]
- 0.57 µmol/min/mg (substrate beta-L-3'-deoxy-2',3'-didehydrothymidine, pH 4.5, 37°C); Pantoea agglomerans [Birichevskaya 2007]
- 0.63 µmol/min/mg (substrate O2,2'-anhydro-beta-L-5-methyluridine, pH 4.5, 37°C); Pantoea agglomerans [Birichevskaya 2007]
- 0.73 µmol/min/mg (substrate 1-(2,3-dideoxy-2-fluoro-beta-L-erythro-pentofuranosyl) thymine, pH 4.5, 37°C); Pantoea agglomerans [Birichevskaya 2007]
- 0.95 µmol/min/mg (substrate beta-L-3'-deoxy-3'-chlorothymidine, pH 4.5, 37°C); Pantoea agglomerans [Birichevskaya 2007]
- 1.1 µmol/min/mg; Lupinus luteus [Guranowski 1979]
- 12 µmol/min/mg; Pantoea agglomerans [Chao 1976]
- 123 µmol/min/mg; Hordeum vulgare [Billich 1986a]
- 130 µmol/min/mg; Leishmania tropica [Shin 1995]
- 180 µmol/min/mg; Hordeum vulgare [Prasher 1982]
- 32 µmol/min/mg; Daucus carota [Brunngraber 1978]
- 4.7 µmol/min/mg; Morganella morganii [Asano 1999]

Localisation:
- cytoplasm; Tetrahymena pyriformis, Leishmania tropica [Yuyama 1978, Shin 1995]
- cytosol; Gallus gallus [Kit 1975]
- membrane; Leishmania tropica [Shin 1995]
- membrane (bound to); Pantoea agglomerans [Chao 1976]
- mitochondrion; Gallus gallus [Kit 1975]
- nucleus; Gallus gallus [Kit 1975]

Source tissue:
- cotyledon; Lupinus luteus [Guranowski 1979]
- embryo; Gallus gallus [Kit 1975, Tesoriere 1981]
- erythrocyte; Gallus gallus [Kit 1975, Tesoriere 1981]
- intestinal mucosa; Gallus gallus [Tesoriere 1984]
- root; Daucus carota [Brunngraber 1967, Brunngraber 1978]
- seedling; Hordeum vulgare [Prasher 1982]
- seedling (cotyledon); Lupinus luteus [Guranowski 1979]
- sprout; Hordeum vulgare [Billich 1986a, Billich 1986b]

Enzyme: EC 2.7.1.77: nucleoside phosphotransferase.
Synonyms: nonspecific nucleoside phosphotransferase, NPT, nucleotide:3'-deoxynucleoside 5'-phosphotransferase, phosphotransferase, nucleoside
BRENDA pathways: pyrimidine metabolism
KEGG pathways: Pyrimidine metabolism
MetaCyc pathways: pyrimidine deoxyribonucleosides salvage
Protein:
- Gallus gallus, Daucus carota, Pantoea agglomerans, Hordeum vulgare, Lupinus luteus, Leishmania tropica [Kit 1975, Brunngraber 1967, Brunngraber 1978, Rodgers 1972, Chao 1976, Prasher 1982, Billich 1986a, Billich 1986b, Tesoriere 1981, Tesoriere 1984, Guranowski 1979, Shin 1995, Barai 2004, Birichevskaya 2007]
- NCIMB10466; Morganella morganii, Morganella morganii NCIMB10466 [Asano 1999]
- ST; Tetrahymena pyriformis, Tetrahymena pyriformis ST [Yuyama 1978]

References:
[Kit 1975] Kit, S.; Leung, W.C.; Trkula, D.; Dubbs, D.R. Characterization of nucleoside phosphotransferase and thymidine kinase activities of chick embryo cells and of chick-mouse somatic cell hybrids (1975), Arch. Biochem. Biophys., 169, 66-76.
[Brunngraber 1967] Brunngraber, E.F.; Chargaff, E. Purification and properties of a nucleoside phosphotransferase from carrot (1967), J. Biol. Chem., 242, 4834-4840.
[Brunngraber 1978] Brunngraber, E.F. Nucleoside phosphotransferase from carrot (1978), Methods Enzymol., 51, 387-394.
[Rodgers 1972] Rodgers, R.; Chargaff, E. Nucleoside phosphotransferase from carrot. Chemical characterization and investigation of catalytic sites (1972), J. Biol. Chem., 247, 5448-5455.
[Chao 1976] Chao, H.M. Nucleoside phosphotransferase from Erwinia herbicola, a new membrane-bound enzyme (1976), J. Biol. Chem., 251, 2330-2333.
[Prasher 1982] Prasher, D.C.; Carr, M.C.; Ives, D.H.; Tsai, T.C.; Frey, P.A. Nucleoside phosphotransferase from barley. Characterization and evidence for ping pong kinetics involving phosphoryl enzyme (1982), J. Biol. Chem., 257, 4931-4939.
[Billich 1986a] Billich, A.; Stockhowe, U.; Witzel, H. Nucleoside phosphotransferase from malt sprouts. I. Isolation, characterization and specificity of the enzyme (1986), Biol. Chem. Hoppe-Seyler, 367, 267-278.
[Billich 1986b] Billich, A.; Witzel, H. Nucleoside phosphotransferase from malt sprouts. III. Studies on metal ion requirement, solvent effects, kinetics and reaction mechanism (1986), Biol. Chem. Hoppe-Seyler, 367, 291-300.
[Yuyama 1978] Yuyama, S.; Corff, S.; Young, P.G. Identification of true thymidine kinase in Tetrahymena pyriformis ST (1978), Arch. Biochem. Biophys., 188, 64-69.
[Tesoriere 1981] Tesoriere, G.; Vento, R.; Calvaruso, G.; Taibi, G.; Gueli, M.C. Kinetic properties of a nucleoside phosphotransferase of chick embryo (1981), Biochim. Biophys. Acta, 660, 348-358.
[Tesoriere 1984] Tesoriere, G.; Vento, R.; Tesoriere, L.; Giuliano, M. The purification and properties of nucleoside phosphotransferase from mucosa of chicken intestine (1984), Biochim. Biophys. Acta, 786, 231-244.
[Guranowski 1979] Guranowski, A. Nucleoside phosphotransferase from yellow lupin seedling cotyledons (1979), Biochim. Biophys. Acta, 569, 13-22.
[Asano 1999] Asano, Y.; Mihara, Y.; Yamada, H. A novel selective nucleoside phosphorylating enzyme from Morganella morganii (1999), J. Biosci. Bioeng., 87, 732-738.
[Shin 1995] Shin, I.S.; Wataya, Y. Characterization of nucleoside phosphotransferase from Leishmania tropica (1995), Nucleosides Nucleotides, 14, 13-22.
[Barai 2004] Barai, V.N.; Kvach, S.V.; Zinchenko, A.I.; Mikhailopulo, I.A. An improved method for the enzymatic transformation of nucleosides into 5'-monophosphates (2004), Biotechnol. Lett., 26, 1847-1850.
[Birichevskaya 2007] Birichevskaya, L.L.; Kvach, S.V.; Sivets, G.G.; Kalinichenko, E.N.; Zinchenko, A.I.; Mikhailopulo, I.A. A comparison of enzymatic phosphorylation and phosphatidylation of beta-L- and beta-D-nucleosides (2007), Biotechnol. Lett., 29, 585-591.